L-proline biosynthesis in Lachnospira eligens (strain ATCC 27750 / DSM 3376 / VPI C15-48 / C15-B4) (Eubacterium eligens)

Class: Amino-acid biosynthesis

Sub-pathway: L-glutamate 5-semialdehyde from L-glutamate
Step 2 of 2: Gamma-glutamyl phosphate reductase, gene proA (EUBELI_00987), UniProt C4Z075, EC 1.2.1.41
  L-glutamate 5-semialdehyde + phosphate + NADP(+) = L-glutamyl 5-phosphate + NADPH + H(+) [RHEA:19541]
  Location: Cytoplasm
  Evidence for the pathway: by sequence model
